6-pentylpyrone
Danio rerio, Comparative Toxicogenomics Database, MeSH C008798

Effects on cell and tissue processes:
- [Cadmium affects metabolic process] which results in increased abundance of 6-pentylpyrone, in Intestines (PMID 39288879)
- [[Cadmium co-treated with [Polypropylenes results in increased abundance of Microplastics]] affects metabolic process] which results in increased abundance of 6-pentylpyrone, in Intestines (PMID 39288879)
- [[Polypropylenes results in increased abundance of Microplastics] which affects metabolic process] which results in increased abundance of 6-pentylpyrone, in Intestines (PMID 39288879)
- [[Polyvinyl Chloride results in increased abundance of Microplastics] which affects metabolic process] which results in increased abundance of 6-pentylpyrone, in Intestines (PMID 39288879)
